Gpr150: innate immunity interactions
Curated in InnateDB. Organism: Mus musculus.

Gpr150 interacts with Irf8 (physical association; Gpr150 dna). chromatin immunoprecipitation array, macrophage, ascites, PMID 21731497